p-coumaroyl-CoA:caffeoyl-CoA 3-hydroxylase
KEGG reaction R07436

## Equation
p-Coumaroyl-CoA <=> Caffeoyl-CoA

## Compounds
* p-Coumaroyl-CoA (C00223, C30H42N7O18P3S)
* Caffeoyl-CoA (C00323, C30H42N7O19P3S)

## Substrate-product pairs
* p-Coumaroyl-CoA / Caffeoyl-CoA (RC00046)

## Pathways
* Phenylpropanoid biosynthesis (map00940)
* Flavonoid biosynthesis (map00941)
* Stilbenoid, diarylheptanoid and gingerol biosynthesis (map00945)
* Metabolic pathways (map01100)
* Biosynthesis of secondary metabolites (map01110)
* Degradation of aromatic compounds (map01220)

## Enzymes
* (EC 1.14.13.-)

## Comment
* p-coumarate 3-hydroxylase
